CoA Biosynthesis in Mus musculus
Subsystem of iMM1415, a genome-scale metabolic model of Mus musculus. It holds 6 reactions and 7 genes.

- ATP C10H12N5O13P3 + (R)-Pantothenate → D-4'-Phosphopantothenate + ADP C10H12N5O10P2 + H+ in the cytosol. Pantothenate kinase (EC 2.7.1.33), encoded by Pank3 or Pank2 or Pank1 or Pank1 or Pank2 or Pank1 or Pank2 or Pank2 or Pank4.
- D-4'-Phosphopantothenate + ATP C10H12N5O13P3 + L-Cysteine → N-((R)-4-Phosphopantothenoyl)-L-cysteine + AMP C10H12N5O7P + H+ + Diphosphate in the cytosol. 4'-Phosphopantothenate:L-cysteine ligase (EC 6.3.2.5), encoded by Ppcs.
- N-((R)-4-Phosphopantothenoyl)-L-cysteine + H+ → CO2 + Pantetheine 4'-phosphate in the cytosol. Phosphopantothenoylcysteine decarboxylase (EC 4.1.1.36), encoded by Ppcdc.
- ATP C10H12N5O13P3 + H+ + Pantetheine 4'-phosphate ⇌ Dephospho-CoA + Diphosphate in the cytosol. Pantetheine-phosphate adenylyltransferase (EC 2.7.7.3), encoded by Coasy.
- ATP C10H12N5O13P3 + Dephospho-CoA → ADP C10H12N5O10P2 + CoA + H+ in the cytosol. Dephospho-CoA kinase (EC 2.7.1.24), encoded by Coasy.
- ATP C10H12N5O13P3 + (R)-Pantothenate → D-4'-Phosphopantothenate + ADP C10H12N5O10P2 + H+ in the mitochondria. Pantothenate kinase (mitochondrial) (EC 2.7.1.33), encoded by Pank2.